A biosynthetic gene cluster
Organism: Fusarium equiseti (NCBI taxon 61235)
Biosynthetic class: terpene
Locus: KU376508.1, positions 90-16646
Annotation: completeness unknown, quality questionable.

Genes, in cluster order
- APY21858.1: FmsA. predicted role: biosynthetic, additional; domains PF00561
- APY21859.1: FmsB. predicted role: biosynthetic, additional; EC 4.2.3.145
- APY21860.1: FmsC. predicted role: biosynthetic, additional; domains p450
- APY21861.1: FmsD. predicted role: biosynthetic, additional; domains p450
- APY21862.1: FmsE. predicted role: biosynthetic, additional; domains Pyr_redox_2; EC 1.14.13.8
- APY21863.1: FmsF. predicted role: biosynthetic, additional

References: doi:10.1055/s-0035-1556229

This cluster makes mangicol A (MIBiG BGC0001659).

Compounds
- mangicol A: C25H42O5, 422.3032 Da; SMILES [H][C@@]12CC[C@H](C)[C@@]11[C@H](O)C[C@H](C)C1=C[C@@]1(C)CC[C@](C)(C[C@H](O)[C@H](O)[C@@](C)(O)CO)[C@@]21[H]; database ids npatlas:NPA016972